TAF15 (TAF15 RNA polymerase II, TATA box binding protein (TBP)-associated factor, 68kDa)
Signalling relations curated in SPIKE. Organism: Homo sapiens.

- Upstream: ATM regulates (effect not stated) TAF15 by phosphorylation [Matsuoka 2007, PMID 17525332]
- Upstream: ATR regulates (effect not stated) TAF15 by phosphorylation. Stokes et al (Comb Lab) [Stokes 2007, PMID 18077418]
- Interacts with: TAF1 (IP) [PMID 16713569]